Organism: Streptomyces nodosus subsp. asukaensis

Member: Protoasukamycin 4-monooxygenase, gene asuE1, UniProt D7P5V0, EC 1.14.13.215
  protoasukamycin + NADH + O2 + H(+) => 4-hydroxyprotoasukamycin + NAD(+) + H2O [RHEA:49044] PMID:23890006
  Cofactors: FMN, FAD, riboflavin
  Regulation: When flavin concentration is low, activity is enhanced by the presence of the NADH-dependent flavin reductase AsuE2 (PubMed:23890006). In the presence of abundant flavin, activity of AsuE1 is not affected by AsuE2 (PubMed:23890006).
  Evidence for the pathway: experimental (PMID:20522559)
Member: NADH-dependent FMN reductase AsuE2, gene asuE2, UniProt D7P5W0, EC 1.5.1.42
  FMN + NADH + 2 H(+) => FMNH2 + NAD(+) [RHEA:21620] PMID:23890006
  Evidence for the pathway: experimental (PMID:20522559)
Member: 4-hydroxyprotoasukamycin monooxygenase, gene asuE3, UniProt D7P5X0, EC 1.14.13.-
  4-hydroxyprotoasukamycin + NADH + O2 + H(+) => asukamycin + NAD(+) + H2O [RHEA:75139] PMID:23890006
  Cofactors: FMN
  Function: Involved in the biosynthesis of the antibiotic asukamycin (PubMed:20522559, PubMed:23890006). Catalyzes the epoxidation of 4-hydroxyprotoasukamycin to the final product, asukamycin (PubMed:23890006). Can also convert some 4-hydroxyprotoasukamycin derivatives to their asukamycin derivatives, but cannot use protoasukamycin as substrate (PubMed:23890006). Can also use NADPH, but catalytic efficiency is 20-fold higher with NADH (PubMed:23890006).
  Evidence for the pathway: experimental (PMID:20522559)

Pathway: Antibiotic biosynthesis in Streptomyces nodosus subsp. asukaensis.
